Organism: Bos taurus
Source: CORUM 5.0

Subunits:
- COX4I1
- COX5A
- COX5B
- COX6A2
- COX6B1
- COX6C
- COX7A1
- COX7B
- COX7C
- COX8B
- MT-CO1
- MT-CO2
- MT-CO3

Complex: Cytochrome c oxidase (heart), mitochondrial